Pathway figure: De Novo biosynthetic pathway for arginine
Paper: Argininosuccinate synthase: at the center of arginine metabolism. Ricci J. Haines, et al. Int J Biochem Mol Biol. 2011;2(1):8-23. PMC3074183, F1
Possible Homo sapiens genes, matched automatically to the figure's text: MFAP1
